Reaction: FMNH2 + an alkanesulfonate + O2 = FMN + an aldehyde + sulfite + H2O
Not balanced or not checked.
Compounds:
- FMNH2 (MNXM1107623; chebi:57618), C17H21N4O9P, charge -2, SMILES CC1=C(C)C=C2C(=C1)NC1=C(NC(=O)NC1=O)N2C[C@H](O)[C@H](O)[C@H](O)COP(=O)([O-])[O-]
- an alkanesulfonate (MNXM729199; chebi:134249), CH2O3S*, charge -1, SMILES [*]CS(=O)(=O)[O-]
- O2 (MNXM735438; chebi:15379), O2, charge 0, SMILES O=O
- FMN (MNXM1364148; chebi:58210), C17H18N4O9P, charge -3, SMILES CC1=C(C)C=C2C(=C1)N=C1C(=O)[N-]C(=O)N=C1N2C[C@H](O)[C@H](O)[C@H](O)COP(=O)([O-])[O-]
- an aldehyde (MNXM277; chebi:17478), CHO*, charge 0, SMILES [*]C=O
- sulfite (MNXM726339; chebi:17359), O3S, charge -2, SMILES O=S([O-])[O-]
- H2O (WATER; mnx:WATER), H2O, charge 0, SMILES [H]O[H]

The same reaction in each source database:
- MetaCyc: an alkylsulfonate + FMNH2 + dioxygen => an aldehyde + sulfite + H2O + FMN + 2 H+
- Rhea: an alkanesulfonate + FMNH2 + O2 = an aldehyde + FMN + sulfite + H2O + 2 H(+)

Names: alkanesulfonate monooxygenase
EC numbers: 1.14.14.5 (alkanesulfonate monooxygenase)
Source identifiers: MetaCyc RXN0-280, Rhea 23064
MetaNetX MNXR192209
